Pathway: AMP biosynthesis via salvage pathway
Organism: Rhizobium etli (strain ATCC 51251 / DSM 11541 / JCM 21823 / NBRC 15573 / CFN 42)

Class: Purine metabolism

Sub-pathway: AMP from ADP
Step 1 of 1: Adenylate kinase, gene adk (RHE_CH01696), UniProt Q2K9J5, EC 2.7.4.3
  AMP + ATP = 2 ADP [RHEA:12973]
  Location: Cytoplasm
  Function: Catalyzes the reversible transfer of the terminal phosphate group between ATP and AMP. Plays an important role in cellular energy homeostasis and in adenine nucleotide metabolism.
  Evidence for the pathway: by sequence model

Sub-pathway: AMP from adenine
Step 1 of 1: Adenine phosphoribosyltransferase 1, gene apt1 (RHE_CH03035), UniProt Q2K5T4, EC 2.4.2.7
  AMP + diphosphate = 5-phospho-alpha-D-ribose 1-diphosphate + adenine [RHEA:16609]
  Location: Cytoplasm
  Function: Catalyzes a salvage reaction resulting in the formation of AMP, that is energically less costly than de novo synthesis.
  Evidence for the pathway: by sequence model
Step 1 of 1: Adenine phosphoribosyltransferase 2, gene apt2 (RHE_PD00341), UniProt Q8KKS1, EC 2.4.2.7
  AMP + diphosphate = 5-phospho-alpha-D-ribose 1-diphosphate + adenine [RHEA:16609]
  Location: Cytoplasm
  Function: Catalyzes a salvage reaction resulting in the formation of AMP, that is energically less costly than de novo synthesis.
  Evidence for the pathway: by sequence model
